RHEA:29379: dGMP + H2O = 2'-deoxyguanosine + phosphate

Participants:
- dGMP [2'-deoxyguanosine 5'-monophosphate(2−)]: CHEBI:57673; formula C10H12N5O7P, charge -2; SMILES Nc1nc2c(ncn2[C@H]2C[C@H](O)[C@@H](COP(=O)([O-])[O-])O2)c(=O)[nH]1
- H2O [water]: CHEBI:15377; formula H2O, charge 0; SMILES O
- 2'-deoxyguanosine: CHEBI:17172; formula C10H13N5O4, charge 0; SMILES Nc1nc2c(ncn2[C@H]2C[C@H](O)[C@@H](CO)O2)c(=O)[nH]1
- phosphate [hydrogenphosphate]: CHEBI:43474; formula HO4P, charge -2; SMILES O=P([O-])([O-])O
Reaction SMILES (left to right): NC1=NC2=C(N=CN2[C@H]2C[C@H](O)[C@@H](COP(=O)([O-])[O-])O2)C(=O)N1.[H]O[H]>>NC1=NC2=C(N=CN2[C@H]2C[C@H](O)[C@@H](CO)O2)C(=O)N1.O=P([O-])([O-])O
Status: approved, chemically balanced.
Gene Ontology function: GO:0002953 5'-deoxynucleotidase activity
Cross-references: EcoCyc RXN-14142; MetaCyc RXN-14142; KEGG R01968
Specific form of: a 2'-deoxyribonucleoside 5'-phosphate + H2O = a 2'-deoxyribonucleoside + phosphate (RHEA:36167)

Enzymes curated in Swiss-Prot (14 proteins, 9 organisms):
- Escherichia coli (strain K12): surE, 5'/3'-nucleotidase SurE (P0A840; experimental; PMID:15489502); yfbR, 5'-deoxynucleotidase YfbR (P76491; experimental; PMID:15489502, PMID:18353368)
- Gallus gallus (Chicken): NT5C2, Cytosolic purine 5'-nucleotidase (Q5ZIZ4; physiological direction left-to-right; experimental; PMID:6060459)
- Homo sapiens (Human): NT5C2, Cytosolic purine 5'-nucleotidase (P49902; physiological direction left-to-right; experimental; PMID:12907246, PMID:1659319); NT5C, 5'(3')-deoxyribonucleotidase, cytosolic type (Q8TCD5; by similarity); NT5M, 5'(3')-deoxyribonucleotidase, mitochondrial (Q9NPB1; experimental; PMID:16004879)
- Mus musculus (Mouse): Nt5c2, Cytosolic purine 5'-nucleotidase (Q3V1L4; physiological direction left-to-right; by similarity); Nt5m, 5'(3')-deoxyribonucleotidase, mitochondrial (Q8VCE6; by similarity); Nt5c, 5'(3')-deoxyribonucleotidase, cytosolic type (Q9JM14; experimental; PMID:10681516)
- Rattus norvegicus (Rat): Nt5c2, Cytosolic purine 5'-nucleotidase (D3ZMY7; physiological direction left-to-right; experimental; PMID:6260203)
- Bos taurus (Bovine): NT5C2, Cytosolic purine 5'-nucleotidase (O46411; physiological direction left-to-right; by similarity)
- Pongo abelii (Sumatran orangutan) (Pongo pygmaeus abelii): NT5C2, Cytosolic purine 5'-nucleotidase (Q5RA22; physiological direction left-to-right; by similarity)
- Xenopus laevis (African clawed frog): nt5c2, Cytosolic purine 5'-nucleotidase (Q6DKB0; physiological direction left-to-right; by similarity)
- Xenopus tropicalis (Western clawed frog) (Silurana tropicalis): nt5c2, Cytosolic purine 5'-nucleotidase (Q5EBF1; physiological direction left-to-right; by similarity)

Literature: PMID:15489502, PMID:16297670
